# Flecainide Predicted Metabolism Pathway (SMP0174839)

Organism: Homo sapiens
Category: Metabolic

## Proteins
Cytochrome P450 1A2 (CYP1A2, P05177); Cytochrome P450 3A4 (CYP3A4, P08684)

## Compounds and other labels in the diagram
Flecainide; Liver

## Description
Metabolites of Flecainide are predicted with biotransformer.

## References
PMID 35536252, PMID 2575218, PMID 3755823, PMID 3462722, PMID 11181494, PMID 3460094, PMID 3267210